Organism: Escherichia coli K-12 MG1655
General function: translation

Gene Ontology:
Function: ribosome; ribosome biogenesis; structural constituent of ribosome; translation

Protein: 50S ribosomal protein L36 (rpmJ, b3299, UniProt P0A7Q6)